Curated chemical-gene interactions, Comparative Toxicogenomics Database
Organism: Homo sapiens

The compound results in increased expression of mRNA:
- NFE2L2 (PMID 26862668)

Interactions in context:
- MPO protein results in increased oxidation of the compound (PMID 10994872)

Compound: 2,3-dimethylhydroquinone (MeSH C516077)
